ENT4 (SGD:S000003961)
GO-CAM causal activity model. Organism: Saccharomyces cerevisiae S288C.

Annotated activities:
- ENT4 has clathrin binding [sequence similarity: PMID 10449404]
- ENT4 acts in actin filament organization [sequence similarity: PMID 10449404]
- ENT4 acts in protein localization to plasma membrane [mutant phenotype: PMID 19574226]
- ENT4 acts in endocytosis [sequence similarity: PMID 10449404]
- ENT4 acts in actin cortical patch assembly [sequence similarity: PMID 10449404]
Other statements:
- ENT4 (located in actin cortical patch) [author statement supported by traceable reference: PMID 10652251]
- ENT4 (located in cytosol) [high throughput direct assay: PMID 26928762]